an alpha-L-Fuc-(1->2)-beta-D-Gal-(1->3)-beta-D-GlcNAc derivative + H2O = a beta-D-galactosyl-(1->3)-N-acetyl-alpha-D-galactosaminyl derivative + L-fucose
Rhea reaction RHEA:82811

Left side:
- an alpha-L-Fuc-(1->2)-beta-D-Gal-(1->3)-beta-D-GlcNAc derivative [α-L-fucosyl-(1→2)-β-D-galactosyl-(1→3)-N-acetyl-β-D-glucosaminide]: CHEBI:133509; formula C20H34NO15R, charge 0; SMILES *O[C@@H]1O[C@H](CO)[C@@H](O)[C@H](O[C@@H]2O[C@H](CO)[C@H](O)[C@H](O)[C@H]2O[C@@H]2O[C@@H](C)[C@@H](O)[C@@H](O)[C@@H]2O)[C@H]1NC(C)=O
- H2O [water]: CHEBI:15377; formula H2O, charge 0; SMILES O
Right side:
- a beta-D-galactosyl-(1->3)-N-acetyl-alpha-D-galactosaminyl derivative [β-D-galactosyl-(1→3)-N-acetyl-α-D-galactosaminide]: CHEBI:133470; formula C14H24NO11R, charge 0; SMILES *O[C@H]1O[C@H](CO)[C@H](O)[C@H](O[C@@H]2O[C@H](CO)[C@H](O)[C@H](O)[C@H]2O)[C@H]1NC(C)=O
- L-fucose [L-fucopyranose]: CHEBI:2181; formula C6H12O5, charge 0; SMILES C[C@@H]1OC(O)[C@@H](O)[C@H](O)[C@@H]1O
Reaction SMILES (left to right): *O[C@@H]1O[C@H](CO)[C@@H](O)[C@H](O[C@@H]2O[C@H](CO)[C@H](O)[C@H](O)[C@H]2O[C@@H]2O[C@@H](C)[C@@H](O)[C@@H](O)[C@@H]2O)[C@H]1NC(C)=O.[H]O[H]>>*O[C@H]1O[C@H](CO)[C@H](O)[C@H](O[C@@H]2O[C@H](CO)[C@H](O)[C@H](O)[C@H]2O)[C@H]1NC(C)=O.C[C@@H]1OC(O)[C@@H](O)[C@H](O)[C@@H]1O
Status: approved, chemically balanced.

Literature: PMID:36997505
